MNXR110665: R06940

Reaction: cyclohexylamine (MNXM2010) + formate (MNXM39) = N-cyclohexylformamide (MNXM3667) + H2O (WATER)
Mass and charge balanced.
Compounds:
- cyclohexylamine (MNXM2010; chebi:42939), C6H14N, charge 1, SMILES [NH3+]C1CCCCC1
- formate (MNXM39; chebi:15740), CHO2, charge -1, SMILES [H]C(=O)[O-]
- N-cyclohexylformamide (MNXM3667; chebi:17945), C7H13NO, charge 0, SMILES O=CNC1CCCCC1
- H2O (WATER; mnx:WATER), H2O, charge 0, SMILES [H]O[H]
EC numbers: 3.5.1.-

The same reaction in each source database:
- KEGG R06940: N-Cyclohexylformamide + H2O <=> Cyclohexylamine + Formate
- ModelSEED rxn04749 (R06940): H2O + N-Cyclohexylformamide = Formate + Cyclohexanamine
